Organism: Homo sapiens

## Subunits
Hepatocyte growth factor-regulated tyrosine kinase substrate (HGS, UniProt O14964). Involved in intracellular signal transduction mediated by cytokines and growth factors. When associated with STAM, it suppresses DNA signaling upon stimulation by IL-2 and GM-CSF. Could be a direct effector of PI3-kinase in vesicular pathway via early endosomes and may regulate trafficking to early and late endosomes by recruiting clathrin. May concentrate ubiquitinated receptors within clathrin-coated regions. Involved in down-regulation of receptor tyrosine kinase via multivesicular body (MVBs) when complexed with STAM (ESCRT-0 complex). The ESCRT-0 complex binds ubiquitin and acts as sorting machinery that recognizes ubiquitinated receptors and transfers them to further sequential lysosomal sorting/trafficking processes. May contribute to the efficient recruitment of SMADs to the activin receptor complex. Involved in receptor recycling via its association with the CART complex, a multiprotein complex required for efficient transferrin receptor recycling but not for EGFR degradation.
Synaptosomal-associated protein 25 (SNAP25, UniProt P60880). t-SNARE involved in the molecular regulation of neurotransmitter release. May play an important role in the synaptic function of specific neuronal systems. Associates with proteins involved in vesicle docking and membrane fusion. Regulates plasma membrane recycling through its interaction with CENPF
Syntaxin-12 (STX12, UniProt Q86Y82). SNARE that acts to regulate protein transport between late endosomes and the trans-Golgi network. The SNARE complex containing STX6, STX12, VAMP4 and VTI1A mediates vesicle fusion (in vitro) (By similarity).

Enzyme or complex: SNARE complex (HGS, SNAP25, STX13)